PTRH2: an adhesion regulated molecular switch at the nexus of life, death, and differentiation
PTRH2: an adhesion regulated molecular switch at the nexus of life, death, and differentiation. Austin D. Corpuz, et al. Cell Death Discov. 2020;6:124. PMC7661711, F2

In cells attached to the ECM by integrins, PTRH2 complexes with FAK at the cell membrane to initiate a PI3K signaling pathway to regulate homeostasis, development, stress resistance, and promote cell survival. In cells not bound to the ECM by integrins, PTRH2 is released from mitochondria into the cytosol where it complexes with AES/TLE to induce anoikis and suppress EMT.

Candidate Homo sapiens genes, from OCR of the figure and alias matching: PTRH2, PKD1, BAX, RPS6, MTOR, BCL2, TLE1, CDH1
